A KEGG module

Reaction steps:
1) Oxaloacetate + Acetyl-CoA => Citrate. Citrate + CoA <=> Acetyl-CoA + H2O + Oxaloacetate (R00351, EC 2.3.3.1, 2.3.3.16, 2.3.3.3); catalysed by citrate synthase (CS, gltA, K01647), 2-methylcitrate synthase (prpC, K01659). Genes: human CS; budding yeast CIT2, CIT1, CIT3; Arabidopsis CSY3, ATCS, CSY1, CSY2, CSY5; E. coli gltA, prpC.
2) Citrate => cis-Aconitate. Citrate <=> cis-Aconitate + H2O (R01325, EC 4.2.1.3); catalysed by aconitate hydratase A / 2-methylisocitrate dehydratase (acnA, K27802). Genes: E. coli acnA.
3) cis-Aconitate => Isocitrate. Isocitrate <=> cis-Aconitate + H2O (R01900, EC 4.2.1.3); catalysed by aconitate hydratase A / 2-methylisocitrate dehydratase (acnA, K27802). Genes: E. coli acnA.
4) Isocitrate => Oxalosuccinate. Isocitrate + NADP+ <=> Oxalosuccinate + NADPH + H+ (R01899, EC 1.1.1.42); catalysed by isocitrate dehydrogenase (IDH1, IDH2, K00031). Genes: human IDH1, IDH2; budding yeast IDP1, IDP2, IDP3; Arabidopsis ICDH, cICDH, AT5G14590; E. coli icd.
5) Oxalosuccinate => 2-Oxoglutarate. Oxalosuccinate <=> 2-Oxoglutarate + CO2 (R00268, EC 1.1.1.42); catalysed by isocitrate dehydrogenase (IDH1, IDH2, K00031). Genes: human IDH1, IDH2; budding yeast IDP1, IDP2, IDP3; Arabidopsis ICDH, cICDH, AT5G14590; E. coli icd.
6) 2-Oxoglutarate => L-Glutamate. L-Glutamate + NADP+ + H2O <=> 2-Oxoglutarate + Ammonia + NADPH + H+ (R00248, EC 1.4.1.13, 1.4.1.3, 1.4.1.4); catalysed by glutamate dehydrogenase (NAD(P)+) (GLUD1_2, gdhA, K00261). Genes: human GLUD1, GLUD2; Arabidopsis GDH3, GDH2, GDH1.
7) L-Glutamate => L-threo-3-Methylaspartate. L-threo-3-Methylaspartate <=> L-Glutamate (R00262, EC 5.4.99.1); catalysed by methylaspartate mutase sigma subunit (glmS, mutS, K01846), methylaspartate mutase epsilon subunit (glmE, mutE, K19268).
8) L-threo-3-Methylaspartate => Mesaconate. L-threo-3-Methylaspartate <=> Mesaconate + Ammonia (R03696, EC 4.3.1.2); catalysed by methylaspartate ammonia-lyase (mal, K04835).
9) Mesaconate => 2-Methylfumaryl-CoA. Succinyl-CoA + Mesaconate <=> Succinate + 2-Methylfumaryl-CoA (R10904, EC 2.8.3.26); catalysed by succinyl-CoA:mesaconate CoA transferase (mct, K19280).
10) 2-Methylfumaryl-CoA => L-erythro-3-Methylmalyl-CoA. L-erythro-3-Methylmalyl-CoA <=> 2-Methylfumaryl-CoA + H2O (R05076, EC 4.2.1.148); catalysed by 2-methylfumaryl-CoA hydratase (mch, mcd, K14449).
11) L-erythro-3-Methylmalyl-CoA => Glyoxylate. Propanoyl-CoA + Glyoxylate <=> L-erythro-3-Methylmalyl-CoA (R00934, EC 4.1.3.24); catalysed by beta-methylmalyl-CoA/(S)-malyl-CoA lyase (mcl, K19281).
12) Glyoxylate + Acetyl-CoA => L-Malyl-CoA. L-Malyl-CoA <=> Acetyl-CoA + Glyoxylate (R00473, EC 4.1.3.24); catalysed by bifunctional (S)-malyl-CoA lyase/thioesterase (aceB, K19282).
13) L-Malyl-CoA => (S)-Malate. L-Malyl-CoA + H2O <=> (S)-Malate + CoA (R10612, EC 3.1.2.30); catalysed by bifunctional (S)-malyl-CoA lyase/thioesterase (aceB, K19282).
14) (S)-Malate => Oxaloacetate. (S)-Malate + NAD+ <=> Oxaloacetate + NADH + H+ (R00342, EC 1.1.1.299, 1.1.1.37); catalysed by malate dehydrogenase (mdh, K00024). Genes: E. coli mdh.

Required orthologs, block by block:
1) citrate synthase (CS, gltA, K01647) or 2-methylcitrate synthase (prpC, K01659)
2) aconitate hydratase A / 2-methylisocitrate dehydratase (acnA, K27802)
3) isocitrate dehydrogenase (IDH1, IDH2, K00031)
4) glutamate dehydrogenase (NAD(P)+) (GLUD1_2, gdhA, K00261)
5) complex of methylaspartate mutase epsilon subunit (glmE, mutE, K19268) + methylaspartate mutase sigma subunit (glmS, mutS, K01846)
6) methylaspartate ammonia-lyase (mal, K04835)
7) succinyl-CoA:mesaconate CoA transferase (mct, K19280)
8) 2-methylfumaryl-CoA hydratase (mch, mcd, K14449)
9) beta-methylmalyl-CoA/(S)-malyl-CoA lyase (mcl, K19281)
10) bifunctional (S)-malyl-CoA lyase/thioesterase (aceB, K19282)
11) malate dehydrogenase (mdh, K00024)

Logical definition:
(K01647,K01659) K27802 K00031 K00261 K19268+K01846 K04835 K19280 K14449 K19281 K19282 K00024

The module described above: Methylaspartate cycle
KEGG module M00740
Class: Pathway modules > Carbohydrate metabolism > Other carbohydrate metabolism

Pathways:
- Citrate cycle (TCA cycle) (map00020)
- Alanine, aspartate and glutamate metabolism (map00250)
- Glyoxylate and dicarboxylate metabolism (map00630)
- Metabolic pathways (map01100)
- Microbial metabolism in diverse environments (map01120)
- Carbon metabolism (map01200)

Comment:
- Acetyl-CoA assimilation via the methylaspartate cycle: M00740+M00741
- Organism group: haloarchaea (halobacteria)

References:
- Khomyakova M et al. A methylaspartate cycle in haloarchaea. Science 331:334-7 (2011) doi:10.1126/science.1196544
